Set: REDMAN_IAA-3H_DN
Species: Arabidopsis thaliana
Database: PlantGSEA
Description: Greatest down-regulated genes by 1.0 ?m IAA at 3h (Table 5b PubmedID:15086809)
Collection: Literature

Genes (25):
- AGP14 (arabinogalactan protein 14)
- AGP22 (arabinogalactan protein 22)
- AT5G66815 (uncharacterized protein)
- AGP13 (arabinogalactan protein 13)
- AT4G12510 (Bifunctional inhibitor/lipid-transfer protein/seed storage 2S albumin superfamily protein)
- AT1G19900 (glyoxal oxidase-related protein)
- XTH21 (xyloglucan endotransglucosylase/hydrolase 21)
- PIP2;4 (plasma membrane intrinsic protein 2;4)
- GSTU26 (glutathione S-transferase tau 26)
- AT5G46900 (Bifunctional inhibitor/lipid-transfer protein/seed storage 2S albumin superfamily protein)
- AT4G30170 (Peroxidase family protein)
- UGT73C6 (UDP-glucosyl transferase 73C6)
- CYP710A3 (cytochrome P450, family 710, subfamily A, polypeptide 3)
- NLM1 (NOD26-like major intrinsic protein 1)
- AT1G52820 (2-oxoglutarate (2OG) and Fe(II)-dependent oxygenase superfamily protein)
- AT3G01190 (Peroxidase superfamily protein)
- AT4G11210 (Disease resistance-responsive (dirigent-like protein) family protein)
- AT3G01260 (Galactose mutarotase-like superfamily protein)
- AT4G25250 (Plant invertase/pectin methylesterase inhibitor superfamily protein)
- AT3G59370 (Vacuolar calcium-binding protein-like protein)
- MSRB7 (methionine sulfoxide reductase B7)
- AT4G11190 (Disease resistance-responsive (dirigent-like protein) family protein)
- AT1G72200 (RING/U-box superfamily protein)
- IGMT3 (O-methyltransferase family protein)
- TIP2;3 (tonoplast intrinsic protein 2;3)
